Regulated entity: MLL-AF4
Type: fusion protein
Organism: Homo sapiens
Identifier: SIGNOR-FP4

Curated causal relations that act on it:
MEN1 (Menin) up-regulates the activity of MLL-AF4 (fusion protein) by binding.
  Evidence (PMID 16239140; Mus musculus, myeloid progenitor cell): We demonstrate here that oncogenic MLL fusion proteins retain an ability to stably associate with menin through a high-affinity, amino-terminal, conserved binding motif and that this interaction is required for the initiation of MLL-mediated leukemogenesis.These results demonstrate that a human oncoprotein is critically dependent on direct physical interaction with a tumor suppressor protein for its oncogenic activity[...].

miR-142-3p (microRNA) represses the expression of MLL-AF4 (fusion protein) by post transcriptional regulation (indirect).
  Evidence (PMID 23132946; Mus musculus): In human leukemic cells with MLL rearrangements (e.g., MONOMAC-6 and THP-1 cells), we found that ectopic expression of miR-495 could significantly inhibit cell growth/proliferation and increase apoptosis while decreasing cell viability.